RHEA:32371: violaxanthin de-epoxidase

Enzyme classification: EC 1.23.5.1, violaxanthin de-epoxidase
Equation: all-trans-violaxanthin + 2 L-ascorbate = all-trans-zeaxanthin + 2 L-dehydroascorbate + 2 H2O
Participants:
- all-trans-violaxanthin: CHEBI:35288; formula C40H56O4, charge 0; SMILES CC(/C=C/C=C(C)/C=C/[C@@]12O[C@]1(C)C[C@@H](O)CC2(C)C)=C\C=C\C=C(C)\C=C\C=C(C)\C=C\[C@@]12O[C@]1(C)C[C@@H](O)CC2(C)C
- 2 x L-ascorbate: CHEBI:38290; formula C6H7O6, charge -1; SMILES O=C1O[C@H]([C@@H](O)CO)C([O-])=C1O
- all-trans-zeaxanthin [zeaxanthin]: CHEBI:27547; formula C40H56O2, charge 0; SMILES CC1=C(/C=C/C(C)=C/C=C/C(C)=C/C=C/C=C(C)/C=C/C=C(C)/C=C/C2=C(C)C[C@@H](O)CC2(C)C)C(C)(C)C[C@H](O)C1
- 2 x L-dehydroascorbate: CHEBI:58539; formula C6H5O6, charge -1; SMILES O=C1O[C-]([C@@H](O)CO)C(=O)C1=O
- 2 x H2O [water]: CHEBI:15377; formula H2O, charge 0; SMILES O
Reaction SMILES (left to right): CC(/C=C/C=C(C)/C=C/[C@@]12O[C@]1(C)C[C@@H](O)CC2(C)C)=C\C=C\C=C(C)\C=C\C=C(C)\C=C\[C@@]12O[C@]1(C)C[C@@H](O)CC2(C)C.[H][C@]1([C@@H](O)CO)OC(=O)C(O)=C1[O-].[H][C@]1([C@@H](O)CO)OC(=O)C(O)=C1[O-]>>CC1=C(/C=C/C(C)=C/C=C/C(C)=C/C=C/C=C(C)/C=C/C=C(C)/C=C/C2=C(C)C[C@@H](O)CC2(C)C)C(C)(C)C[C@H](O)C1.O=C1O[C-]([C@@H](O)CO)C(=O)C1=O.O=C1O[C-]([C@@H](O)CO)C(=O)C1=O.[H]O[H].[H]O[H]
Status: approved, chemically balanced.
Gene Ontology function: GO:0046422 violaxanthin de-epoxidase activity
Cross-references: KEGG R10055; MetaCyc RXN-13185
Comment: Multi-step reaction: RHEA:15353 and RHEA:21800. Published in: "Chemical and mutational modification of histidines in violaxanthinde-epoxidase from Spinacia oleracea." Emanuelsson A.K., Eskling M., Aakerlund H.-E. Physiol. Plantarum 119:97-104(2003)

Enzymes curated in Swiss-Prot (4 proteins, 4 organisms):
- Lactuca sativa (Garden lettuce): VDE1, Violaxanthin de-epoxidase, chloroplastic (Q40251; experimental; PMID:8692813, PMID:8742341)
- Spinacia oleracea (Spinach): VDE1, Violaxanthin de-epoxidase, chloroplastic (Q9SM43; experimental)
- Arabidopsis thaliana (Mouse-ear cress): VDE1, Violaxanthin de-epoxidase, chloroplastic (Q39249; curator inference)
- Nicotiana tabacum (Common tobacco): VDE1, Violaxanthin de-epoxidase, chloroplastic (Q40593)

Literature: PMID:9624110, PMID:12230579, PMID:102251, PMID:8742341, PMID:12748855, PMID:15078086, PMID:10635115
